Operon: yebQ
Organism: Escherichia coli K-12 MG1655
Source: RegulonDB 14.5
Location: 1910276-1911649, forward strand
Promoter sequences: the transcription start is the capital letter

Genes in order:
1. yebQ (b1828): putative transporter YebQ

Transcription units:
- yebQ; repressed by Nac. Weak evidence.
